Glycolysis in Archaeoglobus fulgidus (strain ATCC 49558 / DSM 4304 / JCM 9628 / NBRC 100126 / VC-16)

Class: Carbohydrate degradation

Sub-pathway: D-glyceraldehyde 3-phosphate from glycerone phosphate
Step 1 of 1: Triosephosphate isomerase, gene tpiA (AF_1304), UniProt O28965, EC 5.3.1.1
  D-glyceraldehyde 3-phosphate = dihydroxyacetone phosphate [RHEA:18585]
  Location: Cytoplasm
  Evidence for the pathway: by sequence model

Sub-pathway: pyruvate from D-glyceraldehyde 3-phosphate
Step 1 of 5: Glyceraldehyde-3-phosphate dehydrogenase, gene gap (AF_1732), UniProt O28542, EC 1.2.1.59
  D-glyceraldehyde 3-phosphate + phosphate + NADP(+) = (2R)-3-phospho-glyceroyl phosphate + NADPH + H(+) [RHEA:10296]
  D-glyceraldehyde 3-phosphate + phosphate + NAD(+) = (2R)-3-phospho-glyceroyl phosphate + NADH + H(+) [RHEA:10300]
  Location: Cytoplasm
Step 2 of 5: Phosphoglycerate kinase, gene pgk (AF_1146), UniProt O29119, EC 2.7.2.3
  (2R)-3-phosphoglycerate + ATP = (2R)-3-phospho-glyceroyl phosphate + ADP [RHEA:14801]
  Location: Cytoplasm
Step 3 of 5: 2,3-bisphosphoglycerate-independent phosphoglycerate mutase 1, gene apgM1 (AF_1751), UniProt O28523, EC 5.4.2.12
  (2R)-2-phosphoglycerate = (2R)-3-phosphoglycerate [RHEA:15901]
  Cofactors: Mn(2+)
Step 3 of 5: 2,3-bisphosphoglycerate-independent phosphoglycerate mutase 2, gene apgM2 (AF_1425), UniProt O28847, EC 5.4.2.12
  (2R)-2-phosphoglycerate = (2R)-3-phosphoglycerate [RHEA:15901]
Step 4 of 5: Enolase, gene eno (AF_1132), UniProt O29133, EC 4.2.1.11
  (2R)-2-phosphoglycerate = phosphoenolpyruvate + H2O [RHEA:10164]
  Cofactors: Mg(2+)
  Location: Cytoplasm. Secreted. Cell surface
  Evidence for the pathway: by sequence model
